# 27HC signalling
Organism: Homo sapiens
Source: CellChatDB v2

Ligand -> receptor pairs (+ joins subunits):
1. 22HC (made or released through CYP11A1) -> NR1H4 (non-protein signaling)
2. 22HC (made or released through CYP3A4) -> NR1H4 (non-protein signaling)

Ligand-side genes: CYP11A1 (Cholesterol side-chain cleavage enzyme, mitochondrial); CYP3A4 (Cytochrome P450 3A4)
Receptor genes: NR1H4 (Bile acid receptor)